Candidate Homo sapiens genes, from OCR of the figure and alias matching: ALCAM, PTEN, RAB27A, YAP1, SIRT3, SOX4

Caption: Lung cancer metastasizes outward through exosomes. PMN: pre-metastatic niche EMT: epithelial-mesenchymal transition. Exosomes mediate lung cancer metastasis to brain (A), bone (B). (A) miRNA-342-5p, miRNA-483-5p, and LINC01356 affect the BBB on the formation of PMN in the brain by regulating the differentiation of astrocytes, inhibiting the expression of ALCAM, and mediating the remodeling of the blood-brain barrier, respectively. S100A16 controls brain metastasis by up-regulating mitochondrial function and miRNA-550-3-5p binding to YAP1. Chronic nicotine leads to the release of miRNA-4466 from N2-neutrophils thereby activating SOX2, CPT1A genes. PM2.5-treated human bronchial epithelial cells activate the JNK signaling pathway, and miRNA-124-3p, LPCAT1, affects brain metastasis of lung cancer by influencing the P13K/AKT signaling pathway. (B) miRNA-214, miRNA-194-5p promote osteoclast formation affecting PMN formation. miRNA-17-5p activates the P13K/AKT signaling pathway via PTEN thereby driving osteoclast formation to promote PMN formation. miRNA-124-3p affects lung cancer bone metastasis by affecting the P13K/AKT signaling pathway and blocking Rab27a protein synthesis. miRNA-433 affects the Wnt/β-catenin signaling pathway through TMED5. miRNA-320a affects the Wnt/β-catenin signaling pathway via SOX4. CircRACGAP1 binding to PTBP1 enhances SIRT3 stabilization affecting the Wnt/β-catenin signaling pathway. miRNA-574-5p, miRNA-328-3p, and miRNA-423-3p affect the Wnt/β-catenin signaling pathway and thus drive the EMT, which affects lung cancer bone metastasis
Paper: Exosome tropism and various pathways in lung cancer metastasis. Hui Chen, et al. Front Immunol. 2025;16(NA). PMC11868168, F3
Pathway figure: Lung cancer metastasizes outward through exosomes
